MIBiG BGC0000014: ambruticin

Organism: Sorangium cellulosum (NCBI taxon 56)
Biosynthetic class: PKS
Locus: DQ897667.1
Annotation: completeness unknown, quality questionable.

Compounds
- ambruticin: C28H42O6, 474.2981 Da; SMILES CC[C@@H]1C(=CC[C@@H](O1)/C(=C/[C@H](C)/C=C/[C@H]2[C@H]([C@@H]2/C=C/[C@H]3[C@@H]([C@H](C[C@H](O3)CC(=O)O)O)O)C)/C)C; bioactivity: antifungal; database ids pubchem:6918547

Genes, in cluster order
- ABK32246.1: histidine kinase response regulator. predicted role: regulatory
- ABK32247.1: hypothetical protein
- ABK32248.1: hypothetical protein
- amb1 (ABK32249.1): Amb1. predicted role: regulatory
- amb2 (ABK32250.1): Amb2. predicted role: biosynthetic, additional; domains p450
- amb3 (ABK32251.1): Amb3. predicted role: regulatory
- amb4 (ABK32252.1): Amb4. predicted role: regulatory
- amb5 (ABK32253.1): Amb5. predicted role: regulatory
- amb6 (ABK32254.1): Amb6
- ambA (ABK32255.1): AmbA. predicted role: biosynthetic; domain order PKS_KS(Modular-KS) - PKS_AT - PKS_PP
- ambB (ABK32256.1): AmbB. predicted role: biosynthetic; domain order PKS_Docking_Nterm - PKS_KS(Modular-KS) - PKS_AT - PKS_KR - PKS_PP - PKS_KS(Modular-KS) - PKS_AT - PKS_DH - PKS_ER - PKS_KR - PKS_PP - PKS_Docking_Cterm
- ambC (ABK32257.1): AmbC. predicted role: biosynthetic; domain order PKS_KS(Modular-KS) - PKS_AT - PKS_DH - PKS_KR - PKS_PP - PKS_KS(Modular-KS) - PKS_AT - PKS_DH - PKS_KR - PKS_PP
- ambD (ABK32258.1): AmbD. predicted role: biosynthetic; domain order PKS_KS(Modular-KS) - PKS_AT - PKS_DH - PKS_KR - PKS_PP - PKS_Docking_Cterm
- ambE (ABK32259.1): AmbE. predicted role: biosynthetic; domain order PKS_KS(Modular-KS) - PKS_AT - PKS_DH - PKS_KR - ACP - PKS_KS(Modular-KS) - PKS_AT - PKS_DH2 - PKS_KR
- ambF (ABK32260.1): AmbF. predicted role: biosynthetic, additional; domain order PKS_PP - PKS_KS(Trans-AT-KS) - PKS_DHt - ACP - ACP - Aminotran_3
- ambI (ABK32261.1): AmbI. predicted role: biosynthetic, additional; domains Pyr_redox_2, FMO-like
- ambG (ABK32262.1): AmbG. predicted role: biosynthetic; domain order CAL_domain - ACP
- ambH (ABK32263.1): AmbH. predicted role: biosynthetic; domain order PKS_KS(Hybrid-KS) - PKS_AT - PKS_KR - ACP - Thioesterase
- ambJ (ABK32264.1): AmbJ. predicted role: biosynthetic, additional
- ambP (ABK32265.1): AmbP
- ambO (ABK32266.1): AmbO. predicted role: biosynthetic, additional; domains Pyr_redox_2
- ambN (ABK32267.1): AmbN. predicted role: biosynthetic, additional; domains Aldedh
- ambQ (ABK32268.1): AmbQ
- ambR (ABK32269.1): AmbR. predicted role: biosynthetic, additional; domain order Aminotran_3
- ambS (ABK32270.1): AmbS. predicted role: biosynthetic, additional; domain order oMT
- ambM (ABK32271.1): AmbM
- ABK32272.1: hypothetical protein
- ABK32273.1: hypothetical protein
- ABK32274.1: hypothetical protein
- amb7 (ABK32275.1): Amb7. predicted role: regulatory
- amb8 (ABK32276.1): Amb8. predicted role: regulatory
- amb9 (ABK32277.1): Amb9. predicted role: biosynthetic, additional
- ABK32278.1: hypothetical protein
- ABK32279.1: hypothetical protein. predicted role: regulatory

References: PMID 17185223